col1a1a (ZFIN:ZDB-GENE-030131-9102)
Organism: Danio rerio
Type: Gene Ontology causal activity model

Annotated activities:
- col1a1a acts causally upstream of or within regulation of ossification [PMID 14623232]
- col1a1a acts causally upstream of or within fin development [PMID 9007245]
- col1a1a acts causally upstream of or within bone mineralization involved in bone maturation [PMID 29665086]
- col1a1a acts causally upstream of or within bone remodeling [PMID 29665086]
- col1a1a acts causally upstream of or within skeletal system development [PMID 28835471]
- col1a1a acts causally upstream of or within pectoral fin development [PMID 21420398]
- col1a1a acts causally upstream of or within fin morphogenesis [PMID 21420398]
- col1a1a acts causally upstream of or within fin regeneration [PMID 21420398]
Other statements:
- col1a1a (located in cytoplasm) [PMID 19757382]